tris(1,3-dichloro-2-propyl)phosphate
Rattus norvegicus, Comparative Toxicogenomics Database, MeSH C016805

Tris(1,3-dichloro-2-propyl)phosphate results in decreased expression of protein:
- Camk2a, Camk2b, Tuba3a (PMID 24717766)

Tris(1,3-dichloro-2-propyl)phosphate results in increased expression of mRNA:
- Camk2a, Camk2b (PMID 24717766)
- Ddit4 (PMID 36375964)

Tris(1,3-dichloro-2-propyl)phosphate results in increased expression of protein:
- Becn1, Ddit4 (PMID 36375964)

Tris(1,3-dichloro-2-propyl)phosphate results in decreased expression of mRNA:
- Gap43, Nefh (PMID 24717766)

Tris(1,3-dichloro-2-propyl)phosphate results in increased phosphorylation of protein:
- Mapk1, Mapk3 (PMID 28181390)

Tris(1,3-dichloro-2-propyl)phosphate results in decreased phosphorylation of protein:
- Mtor (PMID 36375964)

Tris(1,3-dichloro-2-propyl)phosphate affects the expression of mRNA:
- Tuba3a (PMID 24717766)

Interactions in context:
- [Flame Retardants results in increased abundance of tris(1,3-dichloro-2-propyl)phosphate] which results in increased expression of ACLY protein (PMID 39192017)
- DDIT4 protein affects the reaction [tris(1,3-dichloro-2-propyl)phosphate results in increased expression of BECN1 protein] (PMID 36375964)
- DDIT4 protein affects the reaction [tris(1,3-dichloro-2-propyl)phosphate results in decreased phosphorylation of MTOR protein] (PMID 36375964)
- [Flame Retardants results in increased abundance of tris(1,3-dichloro-2-propyl)phosphate] which results in increased phosphorylation of ERN1 protein (PMID 39192017)
- [Flame Retardants results in increased abundance of tris(1,3-dichloro-2-propyl)phosphate] which results in decreased expression of GSR protein (PMID 39192017)
- [Flame Retardants results in increased abundance of tris(1,3-dichloro-2-propyl)phosphate] which results in increased expression of IDH1 protein (PMID 39192017)
- [Flame Retardants results in increased abundance of tris(1,3-dichloro-2-propyl)phosphate] which results in decreased expression of INS1 protein (PMID 39192017)
- KN 93 inhibits the reaction [tris(1,3-dichloro-2-propyl)phosphate results in increased phosphorylation of MAPK1 protein] (PMID 28181390)
- KN 93 inhibits the reaction [tris(1,3-dichloro-2-propyl)phosphate results in increased phosphorylation of MAPK3 protein] (PMID 28181390)

Effects on cell and tissue processes:
- DDIT4 protein affects the reaction [tris(1,3-dichloro-2-propyl)phosphate results in increased apoptotic process], in PC12 Cells (PMID 36375964)
- tris(1,3-dichloro-2-propyl)phosphate results in increased apoptotic process, in PC12 Cells (PMID 36375964)
- tris(1,3-dichloro-2-propyl)phosphate affects calcium ion homeostasis, in PC12 Cells (PMID 28181390)
- tris(1,3-dichloro-2-propyl)phosphate results in decreased carboxylic ester hydrolase activity, in Microsomes, Liver (PMID 32511959)
- KN 93 inhibits the reaction [tris(1,3-dichloro-2-propyl)phosphate results in increased cell death], in PC12 Cells (PMID 28181390)
- tris(1,3-dichloro-2-propyl)phosphate results in increased cell death, in PC12 Cells (PMID 28181390)
- KN 93 inhibits the reaction [tris(1,3-dichloro-2-propyl)phosphate results in decreased cell population proliferation], in PC12 Cells (PMID 28181390)
- tris(1,3-dichloro-2-propyl)phosphate results in decreased cell population proliferation, in PC12 Cells (PMID 28181390)
- tris(1,3-dichloro-2-propyl)phosphate results in increased glial cell differentiation, in Neural Stem Cells, Cells, Cultured (PMID 28851516)
- tris(1,3-dichloro-2-propyl)phosphate results in decreased lysine decarboxylase activity, in PC12 Cells (PMID 25264276)
- tris(1,3-dichloro-2-propyl)phosphate affects neuron differentiation, in Neural Stem Cells, Cells, Cultured (PMID 28851516)
- tris(1,3-dichloro-2-propyl)phosphate results in increased neuron differentiation, in PC12 Cells (PMID 28851516)
- tris(1,3-dichloro-2-propyl)phosphate results in decreased neuron projection, in PC12 Cells (PMID 24717766)
- tris(1,3-dichloro-2-propyl)phosphate results in increased positive regulation of apoptotic process, in PC12 Cells (PMID 24717766)
- DDIT4 protein affects the reaction [tris(1,3-dichloro-2-propyl)phosphate results in increased protein lipidation], in PC12 Cells (PMID 36375964)
- tris(1,3-dichloro-2-propyl)phosphate results in increased protein lipidation, in PC12 Cells (PMID 36375964)
